Text mining of the figure suggests these Homo sapiens genes: FOXP3, TNF, AHR

Caption: Inhibitory cytokines and metabolic enzymes involved in DC-Treg cell crosstalk. From the perspective of cytokines, both DCs and Tregs can secrete inhibitory cytokines IL-10/IL-35/TGF-β and form inhibitory feedback mechanisms: DCs promote the generation of different subtypes of Tregs, and Tregs inhibit the maturity and antigen presentation ability of DCs and improve their tolerance. From the perspective of metabolic enzymes, Tregs can induce IDO expression in DCs with the help of signals axes, such as CTLA-4-CD80/86, initiate the tryptophan metabolic pathway, trigger the generation of IDO-dependent Tregs, and form a negative feedback loop with IDO at the core. There is also unidirectional regulation of Tregs by DCs: DCs influence Treg generation by secreting IL-27, and IL-12/IL-6/TNF-α inhibits Treg cell proliferation. TGF-β, transforming growth factor-β; IFN- γ, Interferon- γ; IDO1, indoleamine 2,3-dioxygenase 1; + p, phosphorylation; P-IDO1, phosphorylated indoleamine 2,3-dioxygenase 1; Trp, tryptophan; Kyn, kynurenine; AHR, aromatic hydrocarbon receptor.
Paper: Crosstalk between dendritic cells and regulatory T cells: Protective effect and therapeutic potential in multiple sclerosis. Ruoyu Li, et al. Front Immunol. 2022;13:970508. PMC9513370, F3
Pathway figure: Crosstalk between dendritic cells and regulatory T cells: Protective effect and therapeutic potential in multiple sclerosis
